EC 1.14.19.68: (S)-canadine synthase (BRENDA)
Synonyms: (S)-tetrahydroberberine synthase, (S)-tetrahydrocolumbamine oxidase (methylenedioxy-bridge-forming), canadine synthase, CAS-1, CYP719A13, CYP719A21, EC 1.1.3.36, EC 1.14.21.5
KEGG pathways: Biosynthesis of secondary metabolites; Isoquinoline alkaloid biosynthesis
MetaCyc pathways: berberine biosynthesis; chelerythrine biosynthesis; noscapine biosynthesis

Protein:
- Coptis japonica, Berberis aristata, Berberis crataegina, Berberis henryana, Berberis stolonifera, Berberis taliensis, Thalictrum glabrum, Thalictrum glaucum, Thalictrum macrocarpum, Thalictrum tuberosum, Berberidaceae, Ranunculaceae, Thalictrum flavum ssp. glaucum, Papaver somniferum [Galneder 1988, Rueffer 1994, Rueffer 1993, Samanani 2005, Dang 2014]
- CYP719A13 (B1NF19); Argemone mexicana [Diaz Chavez 2011]
- Q5C9L1; Thalictrum flavum subsp. glaucum [Galanie 2015]

Reaction and mechanism:
- (S)-tetrahydrocolumbamine + [reduced NADPH-hemoprotein reductase] + O2 = (S)-canadine + [oxidized NADPH-hemoprotein reductase] + 2 H2O (formation of a methylenedioxy bridge in ring A); Coptis japonica [Galneder 1988]

Natural substrates and products:
- (S)-tetrahydrocolumbamine + [reduced NADPH-hemoprotein reductase] + O2 -> (S)-canadine + [oxidized NADPH-hemoprotein reductase] + H2O (penultimate step in the biosynthesis of the protoberberine alkaloid, berberine; product: (S)-canadine is identical with (S)-tetrahydroberberine); Thalictrum tuberosum [Rueffer 1994]
- (S)-tetrahydrocolumbamine + [reduced NADPH-hemoprotein reductase] + O2 -> (S)-canadine + [oxidized NADPH-hemoprotein reductase] + H2O (reaction in protoberberine biosynthetic pathway); Berberidaceae, Ranunculaceae [Rueffer 1993]
- (S)-tetrahydrocolumbamine + [reduced NADPH-hemoprotein reductase] + O2 -> (S)-canadine + [oxidized NADPH-hemoprotein reductase] + H2O (strict substrate specificity and high affinity for (S)-tetrahydrocolumbamine); Papaver somniferum [Dang 2014]

Substrates and products:
- (S)-tetrahydrocolumbamine + [reduced NADPH-hemoprotein reductase] + O2 -> (S)-canadine + [oxidized NADPH-hemoprotein reductase] + H2O; Berberidaceae, Ranunculaceae, Argemone mexicana [Rueffer 1993, Diaz Chavez 2011]
- (S)-tetrahydrocolumbamine + [reduced NADPH-hemoprotein reductase] + O2 -> (S)-canadine + [oxidized NADPH-hemoprotein reductase] + H2O (high substrate specificity; product: (S)-canadine is identical with (S)-tetrahydroberberine); Thalictrum tuberosum [Rueffer 1994]
- (S)-tetrahydrocolumbamine + [reduced NADPH-hemoprotein reductase] + O2 -> ? (23% of the activity compared to NADPH); Berberidaceae, Ranunculaceae [Rueffer 1993]

Cofactors:
- cytochrome P450 (cytochrome P-450 enzyme); Berberidaceae, Ranunculaceae [Rueffer 1993]
- cytochrome P450 (the enzyme forms a complex with a cytochrome P-450 reductase); Thalictrum tuberosum [Rueffer 1994]

Inhibitors (-):
- CO (inhibition can be partly reverted by blue light); Berberidaceae, Ranunculaceae [Rueffer 1993]
- cytochrome c (microsomal-bound enzyme); Thalictrum tuberosum [Rueffer 1994]
- juglone (microsomal-bound enzyme); Thalictrum tuberosum [Rueffer 1994]
- ketoconazole (microsomal-bound enzyme); Thalictrum tuberosum [Rueffer 1994]
- menadione (microsomal-bound enzyme); Thalictrum tuberosum [Rueffer 1994]
- Metyrapone (microsomal-bound enzyme); Thalictrum tuberosum [Rueffer 1994]
- Plumbagin (microsomal-bound enzyme); Thalictrum tuberosum [Rueffer 1994]
- Prochloraz (microsomal-bound enzyme); Thalictrum tuberosum [Rueffer 1994]
- Propiconazole (microsomal-bound enzyme); Thalictrum tuberosum [Rueffer 1994]
- Tetcyclacis (microsomal-bound enzyme); Thalictrum tuberosum [Rueffer 1994]
- Triadimefone (microsomal-bound enzyme); Thalictrum tuberosum [Rueffer 1994]
- tropolone (microsomal-bound enzyme); Thalictrum tuberosum [Rueffer 1994]

KM:
- 0.00463 mM for (S)-tetrahydrocolumbamine (in 100 mM HEPES-NaOH, pH 7.5, at 30°C); Papaver somniferum [Dang 2014]
- 0.0115 mM for (S)-tetrahydrocolumbamine (canadine synthase in complex with a cytochrome P-450 reductase); Thalictrum tuberosum [Rueffer 1994]
- 0.033 mM for [reduced NADPH-hemoprotein reductase] (canadine synthase in complex with a cytochrome P-450 reductase); Thalictrum tuberosum [Rueffer 1994]
- 2.7 mM for (S)-tetrahydrocolumbamine (pH 8.0, 30°C, kcat: 135%); Argemone mexicana [Diaz Chavez 2011]

Function:
- malfunction (virus-induced gene silencing of CYP719A21 causes a significant increase in (S)-tetrahydrocolumbamine accumulation and a corresponding decrease in the levels of putative downstream intermediates and noscapine); Papaver somniferum [Dang 2014]
- physiological function (CYP719A13 can be involved in both sanguinarine and berberine formation in Argemone mexicana); Argemone mexicana [Diaz Chavez 2011]

Localisation:
- membrane (bound to); Thalictrum flavum subsp. glaucum [Galanie 2015]
- microsome; Thalictrum tuberosum [Rueffer 1994]

Source tissue:
- cell culture; Coptis japonica [Galneder 1988, Rueffer 1994]
- cell culture (protoberberine producing cell line); Thalictrum tuberosum [Rueffer 1994]
- flower bud; Papaver somniferum [Dang 2014]
- leaf; Argemone mexicana, Papaver somniferum [Diaz Chavez 2011, Dang 2014]
- plantlet; Argemone mexicana [Diaz Chavez 2011]
- root (highly expressed); Argemone mexicana [Diaz Chavez 2011]
- root (immature endodermis and surrounding tissues, in situ hybridization); Thalictrum flavum ssp. glaucum [Samanani 2005]
- root (lowest expression in root); Papaver somniferum [Dang 2014]
- stem; Argemone mexicana [Diaz Chavez 2011]
- stem (highest expression in stem); Papaver somniferum [Dang 2014]

Molecular weight:
- 57450 Da (calculated from cDNA); Argemone mexicana [Diaz Chavez 2011]

pH optimum:
- 7.5; Papaver somniferum [Dang 2014]
- 8 (assay at); Argemone mexicana [Diaz Chavez 2011]
- 8.5 (canadine synthase in complex with a cytochrome P-450 reductase); Thalictrum tuberosum [Rueffer 1994]

pH range:
- 6-10 (half optimal activity at pH 6.5 and pH 9); Argemone mexicana [Diaz Chavez 2011]

Temperature optimum:
- 30 °C; Papaver somniferum [Dang 2014]
- 30 °C (assay at); Argemone mexicana [Diaz Chavez 2011]
- 40 °C (canadine synthase in complex with a cytochrome P-450 reductase); Thalictrum tuberosum [Rueffer 1994]

Temperature range:
- 30-35 °C; Argemone mexicana [Diaz Chavez 2011]

Cloning:
- canadine-producing Saccharomyces cerevisiae strain harbors expression cassettes for seven heterologous enzymes: Papaper somniferum norcoclaurine 6-O-methyltransferase (Ps6OMT), Papaver somniferum 3'-hydroxy-N-methylcoclaurine 4'-O-methyltransferase 2 (Ps4'OMT), Papapver somniferum coclaurine N-methyltransferase (PsCNMT), Papaver somniferum berberine bridge enzyme (PsBBE), Thalictrum flavum scoulerine 9-O-methyltransferase (TfS9OMT), Thalictrum flavum canadine synthase (TfCAS), and Arabidopsis thaliana cytochrome P450 reductase 1 (CPR). The expression cassettes for the methyltransferases Ps6OMT, PsCNMT, and Ps4'OMT and the cytochrome P450 reductase CPR were chromosomally integrated, TfS9OMT and TfCAS are expressed from a high-copy plasmid, and PsBBE is expressed from a second high-copy plasmid; Thalictrum flavum subsp. glaucum [Galanie 2015]
- expressed in Saccharomyces cerevisiae strain YPL 154C:Pep4; Papaver somniferum [Dang 2014]
- expressed in Spodoptera frugiperda Sf9 cells; Argemone mexicana [Diaz Chavez 2011]

Application:
- medicine (a Saccharomyces cerevisiae strain is engineered to express seven heterologous enzymes (Papaper somniferum norcoclaurine 6-O-methyltransferase (Ps6OMT), Papaver somniferum 3'-hydroxy-N-methylcoclaurine 4'-O-methyltransferase 2 (Ps4'OMT), Papapver somniferum coclaurine N-methyltransferase (PsCNMT), Papaver somniferum berberine bridge enzyme (PsBBE), Thalictrum flavum scoulerine 9-O-methyltransferase (TfS9OMT), Thalictrum flavum canadine synthase (TfCAS), and Arabidopsis thaliana cytochrome P450 reductase 1 (CPR)), resulting in protoberberine alkaloid production from a simple benzylisoquinoline alkaloid precursor. A number of strategies are implemented to improve flux through the pathway, including enzyme variant screening, genetic copy number variation, and culture optimization. This leads to an over 70-fold increase in canadine titer up to 1.8 mg/l. Increased canadine titers enable extension of the pathway to produce berberine, a major constituent of several traditional medicines in a microbial host. This strain is viable at pilot scale); Thalictrum flavum subsp. glaucum [Galanie 2015]

Names used:
- canadine synthase; Papaver somniferum [Dang 2014]
- CYP719A13; Argemone mexicana [Diaz Chavez 2011]
- CYP719A21; Papaver somniferum [Dang 2014]

References:
[Galneder 1988] Galneder, E.; Rueffer, M.; Wanner, G.; Tabata, M.; Zenk, M.H. Alternative final steps in berberine biosynthesis in Coptis japonica cell cultures (1988), Plant Cell Rep., 7, 1-4.
[Rueffer 1994] Rueffer, M.; Zenk, M.H. Canadine synthase from Thalictrum tuberosum cell cultures catalyses the formation of the methylenedioxy bridge in berberine synthesis (1994), Phytochemistry, 36, 1219-1223.
[Rueffer 1993] Rueffer, M. New reactions in the protoberberine biosynthetic pathway (1993), Chem. Listy, 87, 215-217.
[Samanani 2005] Samanani, N.; Park, S.; Facchini, P.J. Cell type-specific localization of transcripts encoding nine consecutive enzymes involved in protoberberine alkaloid biosynthesis (2005), Plant Cell, 17, 915-926.
[Diaz Chavez 2011] Diaz Chavez, M.L.; Rolf, M.; Gesell, A.; Kutchan, T.M. Characterization of two methylenedioxy bridge-forming cytochrome P450-dependent enzymes of alkaloid formation in the Mexican prickly poppy Argemone mexicana (2011), Arch. Biochem. Biophys., 507, 186-193.
[Dang 2014] Dang, T.T.; Facchini, P.J. Cloning and characterization of canadine synthase involved in noscapine biosynthesis in opium poppy (2014), FEBS Lett., 588, 198-204.
[Galanie 2015] Galanie, S.; Smolke, C. Optimization of yeast-based production of medicinal protoberberine alkaloids (2015), Microb. Cell Fact., 14, 144 .